Caption: Mechanisms of xenorecognition at the priming stage (Created with BioRender). (A) Pig APCs carry out the initial activation of xenoreactive T cells by presenting complete donor antigen–SLA complexes to human T cells (direct pathway). (B) Human APCs carry out the initial activation of xenoreactive T cells by presenting complete donor antigen–HLA complexes to human T cells (indirect pathway). (C) PECs secrete EVs that express SLA. These EVs can directly present antigen-SLA complexes to human T cells in an APC-independent manner (semi-direct pathway). APCs, antigen-presenting cells; SLA, swine leukocyte antigen; TCR, T cell receptor; HLA, human leukocyte antigen; PECs, porcine vascular endothelial cells; EVs, extracellular vesicles
Paper: T cell-mediated immune responses in xenotransplantation: mechanisms and therapeutic strategies. Ziyue Wang, et al. Front Immunol. 2026 Feb 23;17(NA). PMC12967941, F1
Pathway figure: Xenorecognition at the priming stage (Created with BioRender)
